Relations of Homo sapiens estrone in Recon X, through Pathway Commons
The pairs below are inferred automatically from reactions and complexes. Any citations are for those, not for the pair itself.

estrone is produced from 17beta-estradiol [PMID 8099587, 9783542, 12697717, 12943747, 17067289, 19027824 and 3 more]; androst-4-ene-3,17-dione [PMID 2171939, 8076586, 16322257]; estrone 3-sulfate(1-) [PMID 2668275, 6957717].
estrone is used to produce 16alpha-hydroxyestrone [PMID 10337002, 12038704]; 17beta-estradiol [PMID 8099587, 12732193, 12943747, 19027824]; 2-hydroxyestrone [PMID 1449532, 9380738]; 4-hydroxyestrone [PMID 1449532, 9380738]; UDP(3-) [PMID 9295054, 15117964]; adenosine 3',5'-bismonophosphate(4-) [PMID 7678732, 7779757, 8185618, 11535246]; estrone 3-O-(beta-D-glucuronide) [PMID 9295054, 15117964]; estrone 3-sulfate(1-) [PMID 8185618, 11535246].
estrone reacts with 3'-phosphonato-5'-adenylyl sulfate(4-) [PMID 7678732, 7779757, 8185618, 11535246]; UDP-alpha-D-glucuronate(3-) [PMID 9295054, 15117964].